Curated chemical-gene interactions, Comparative Toxicogenomics Database
Organism: Mus musculus

The compound affects the phosphorylation of protein:
- Mapk1, Mapk3 (PMID 15086530)

The compound results in increased expression of mRNA:
- Bdnf (PMID 15086530)

The compound results in increased phosphorylation of protein:
- Creb1 (PMID 15086530)

Interactions in context:
- 2-(2-(4-(4-nitrobenzyloxy)phenyl)ethyl)isothiourea methanesulfonate affects the reaction [the compound affects the phosphorylation of MAPK1 protein] (PMID 15086530)
- 2-(2-amino-3-methoxyphenyl)-4H-1-benzopyran-4-one affects the reaction [the compound affects the phosphorylation of MAPK1 protein] (PMID 15086530)
- Calcium affects the reaction [the compound affects the phosphorylation of MAPK1 protein] (PMID 15086530)
- Dizocilpine Maleate affects the reaction [the compound affects the phosphorylation of MAPK1 protein] (PMID 15086530)
- KN 93 affects the reaction [the compound affects the phosphorylation of MAPK1 protein] (PMID 15086530)
- Nifedipine affects the reaction [the compound affects the phosphorylation of MAPK1 protein] (PMID 15086530)
- Wortmannin affects the reaction [the compound affects the phosphorylation of MAPK1 protein] (PMID 15086530)
- 2-(2-(4-(4-nitrobenzyloxy)phenyl)ethyl)isothiourea methanesulfonate affects the reaction [the compound affects the phosphorylation of MAPK3 protein] (PMID 15086530)
- 2-(2-amino-3-methoxyphenyl)-4H-1-benzopyran-4-one affects the reaction [the compound affects the phosphorylation of MAPK3 protein] (PMID 15086530)
- Calcium affects the reaction [the compound affects the phosphorylation of MAPK3 protein] (PMID 15086530)
- Dizocilpine Maleate affects the reaction [the compound affects the phosphorylation of MAPK3 protein] (PMID 15086530)
- KN 93 affects the reaction [the compound affects the phosphorylation of MAPK3 protein] (PMID 15086530)
- Nifedipine affects the reaction [the compound affects the phosphorylation of MAPK3 protein] (PMID 15086530)
- Wortmannin affects the reaction [the compound affects the phosphorylation of MAPK3 protein] (PMID 15086530)

Effects on cell and tissue processes:
- 2-(2-(4-(4-nitrobenzyloxy)phenyl)ethyl)isothiourea methanesulfonate inhibits the reaction [the compound results in increased calcium ion import], in Embryo, Mammalian, Neocortex, Neurons, Cells, Cultured (PMID 15086530)
- Dizocilpine Maleate inhibits the reaction [the compound results in increased calcium ion import], in Embryo, Mammalian, Neocortex, Neurons, Cells, Cultured (PMID 15086530)
- [Nifedipine co-treated with 2-(2-(4-(4-nitrobenzyloxy)phenyl)ethyl)isothiourea methanesulfonate] inhibits the reaction [the compound results in increased calcium ion import], in Embryo, Mammalian, Neocortex, Neurons, Cells, Cultured (PMID 15086530)
- the compound results in increased calcium ion import, in Embryo, Mammalian, Neocortex, Neurons, Cells, Cultured (PMID 15086530)

Compound: Ptychodiscus brevis T2 toxin (MeSH C051732)
